Dimethylallyl diphosphate biosynthesis in Nostoc sp. (strain PCC 7120 / SAG 25.82 / UTEX 2576)

Class: Isoprenoid biosynthesis

Sub-pathway: dimethylallyl diphosphate from (2E)-4-hydroxy-3-methylbutenyl diphosphate
Step 1 of 1: 4-hydroxy-3-methylbut-2-enyl diphosphate reductase, gene ispH (all0985), UniProt P58674, EC 1.17.7.4
  isopentenyl diphosphate + 2 oxidized [2Fe-2S]-[ferredoxin] + H2O = (2E)-4-hydroxy-3-methylbut-2-enyl diphosphate + 2 reduced [2Fe-2S]-[ferredoxin] + 2 H(+) [RHEA:24488]
  dimethylallyl diphosphate + 2 oxidized [2Fe-2S]-[ferredoxin] + H2O = (2E)-4-hydroxy-3-methylbut-2-enyl diphosphate + 2 reduced [2Fe-2S]-[ferredoxin] + 2 H(+) [RHEA:24825]
  Cofactors: [4Fe-4S] cluster
  Function: Catalyzes the conversion of 1-hydroxy-2-methyl-2-(E)-butenyl 4-diphosphate (HMBPP) into a mixture of isopentenyl diphosphate (IPP) and dimethylallyl diphosphate (DMAPP). Acts in the terminal step of the DOXP/MEP pathway for isoprenoid precursor biosynthesis.
  Evidence for the pathway: by sequence model
